Tcaf3 (MGI:MGI:3042585)
Organism: Mus musculus
Type: Gene Ontology causal activity model

Annotated activities:
- Tcaf3 has protein binding; input Trpm8 [physical interaction: PMID 25559186]